N-glycolyl-beta-neuraminate (cpd47813) in ModelSEED biochemistry

formula C11H18NO10, charge -1, mass 324.264; SMILES O=C(CO)N[C@H]1[C@H]([C@H](O)[C@H](O)CO)O[C@](O)(C(=O)[O-])C[C@@H]1O; InChIKey FDJKUWYYUZCUJX-AJKRCSPLSA-M

Synonyms: N--glycolyl-beta-neuraminic acid; N-glycoloyl-beta-neuraminate

MetaCyc CPD-24746

Formed in:
- aldehydo-N-glycolylneuraminate <=> N-glycolyl-beta-neuraminate (rxn58528)
- N-glycolyl-alpha-neuraminate <=> N-glycolyl-beta-neuraminate (rxn58722)